Organism: Pseudomonas aeruginosa PAO1
General function: Involved in riboflavin synthase activity
Specific function: Riboflavin synthase is a bifunctional enzyme complex catalyzing the formation of riboflavin from 5-amino-6-(1'-D)- ribityl-amino-2,4(1H,3H)-pyrimidinedione and L-3,4-dihydrohy-2- butanone-4-phosphate via 6,7-dimethyl-8-lumazine. The alpha subunit catalyzes the dismutation of 6,7-dimethyl-8-lumazine to riboflavin and 5-amino-6-(1'-D)-ribityl-amino-2,4(1H,3H)- pyrimidinedione

Reactions:
1-deoxy-L-glycero-tetrulose 4-phosphate + 5-amino-6-(D-ribitylamino)uracil => 6,7-dimethyl-8-(1-D-ribityl)lumazine + phosphate + H+ + 2 H2O
1-deoxy-L-glycero-tetrulose 4-phosphate + 5-amino-6-(D-ribitylamino)uracil => 6,7-dimethyl-8-(1-D-ribityl)lumazine + phosphate + H + + 2 H 2O

Metabolites:
1-Deoxy-L-glycero-tetrulose 4-phosphate; 3,4-Dihydroxy-2-butanone-4-P; 5-amino-6-(D-ribitylamino)uracil; 5-Amino-6-ribitylamino uracil; 6,7-Dimethyl-8-(1-D-ribityl)lumazine; Adenine; Adenosine; beta-D-ribofuranose; Hydrogen ion; Phosphate; Riboflavin; Water

Gene Ontology:
Function: catalytic activity; riboflavin synthase activity; transferase activity; transferase activity, transferring alkyl or aryl (other than methyl) groups
Process: metabolic process; nitrogen compound metabolic process; riboflavin biosynthetic process; riboflavin metabolic process

Protein: Riboflavin synthase alpha chain (ribE, PA4053)